Automatic matches of the figure's words to Homo sapiens gene names (unchecked): PEBP1, ALB, ADD2, ACTB, PDIA3, ACTC1, FBP1, GOT1, VDAC1, LGMN, PRDX2, ENO1, MDH1, SUMO3, CCT2

Caption: Interaction of proteins 3 days after hyperoxia. Pathway Studio (Elsevier, UK) (green arrow: positive regulation, red arrow: negative regulation).
Paper: Time Dependent Pathway Activation of Signalling Cascades in Rat Organs after Short-Term Hyperoxia. Jochen Hinkelbein, et al. Int J Mol Sci. 2018 Jul;19(7):1960. PMC6073502, F3
Pathway figure: Interaction of proteins 3 days after hyperoxia
